1-20:0-2-18:2-phosphatidylserine (cpd25234) in ModelSEED biochemistry

formula C44H81NO10P, charge -1, mass 815.0; SMILES CCCCC/C=C\C/C=C\CCCCCCCC(=O)O[C@H](COC(=O)CCCCCCCCCCCCCCCCCCC)COP(=O)([O-])OC[C@H]([NH3+])C(=O)[O-]; InChIKey MBVNMGSYVTUTBM-NRHJZCGCSA-M

Synonyms: 1-eicosanoyl-2-(9Z,12Z-octadecadienoyl)-sn-glycero-3-phosphoserine; 1-icosanoyl-2-(9Z,12Z-octadecadienoyl)-sn-glycero-3-phosphoserine; 20:0-18:2-PS; phosphatidyl-L-serine (1-20:0-2-18:2)

MetaCyc CPD-8397

Formed in:
- H2O [inside] + ATP [inside] + 1-20:0-2-18:2-phosphatidylserine [inside] => ADP [inside] + Phosphate [inside] + H+ [inside] + 1-20:0-2-18:2-phosphatidylserine [outside] (rxn18325, EC 3.6.3.1)
- L-Serine + 1-20:0-2-18:2-phosphatidylethanolamine <=> Aminoethanol + 1-20:0-2-18:2-phosphatidylserine (rxn23686, EC 2.7.8.29)
Consumed in:
- H+ + 1-20:0-2-18:2-phosphatidylserine => CO2 + 1-20:0-2-18:2-phosphatidylethanolamine (rxn36969, EC 4.1.1.65)